Lsp1 (MGI:MGI:96832)
Organism: Mus musculus
Type: Gene Ontology causal activity model

Annotated activities:
- Lsp1 has actin binding [PMID 10961883]
- Lsp1 acts causally upstream of or within cellular response to interleukin-7 [PMID 29581031]
- Lsp1 acts causally upstream of or within chemotaxis [PMID 10961883]
- Lsp1 acts causally upstream of or within cytoskeleton organization [PMID 10961883]
- Lsp1 acts causally upstream of or within defense response [PMID 10961883]
- Lsp1 acts causally upstream of or within apoptotic process [PMID 10961883]